Curated chemical-gene interactions, Comparative Toxicogenomics Database
Organism: Rattus norvegicus

Interactions in context:
- the compound promotes the reaction [Sodium Chloride, Dietary results in decreased expression of CBS protein] (PMID 28185984)
- the compound promotes the reaction [Sodium Chloride, Dietary results in increased expression of CYBB protein] (PMID 28185984)
- the compound promotes the reaction [Sodium Chloride, Dietary results in decreased expression of IL10 protein] (PMID 28185984)
- the compound promotes the reaction [Sodium Chloride, Dietary results in increased expression of IL1B protein] (PMID 28185984)
- the compound promotes the reaction [Sodium Chloride, Dietary results in increased expression of NOX4 protein] (PMID 28185984)
- the compound promotes the reaction [Sodium Chloride, Dietary results in decreased expression of SOD1 protein] (PMID 28185984)

Effects on cell and tissue processes:
- the compound promotes the reaction [Sodium Chloride, Dietary results in decreased hydrogen sulfide biosynthetic process], in Paraventricular Hypothalamic Nucleus (PMID 28185984)
- the compound promotes the reaction [Sodium Chloride, Dietary results in increased norepinephrine biosynthetic process], in Plasma (PMID 28185984)

Compound: Hydroxylamine (MeSH D019811)
